Organism: Homo sapiens
Source: UniProt family, subfamily

Members (12):
HNF4A, HNF4G, NR2C1, NR2C2, NR2E1, NR2E3, NR2F1, NR2F2, NR2F6, RXRA, RXRB, RXRG

Category: NR2